iodopravadoline
Homo sapiens, Comparative Toxicogenomics Database, MeSH C094023

Iodopravadoline results in decreased expression of mRNA:
- SLC19A2 (PMID 19145103)

Interactions in context:
- iodopravadoline inhibits the reaction [anandamide results in decreased expression of ABCG2 mRNA] (PMID 30610963)
- iodopravadoline inhibits the reaction [caryophyllene results in increased phosphorylation of ACACA protein] (PMID 27234712)
- iodopravadoline inhibits the reaction [glyceryl 2-arachidonate results in increased expression of ATF4 mRNA] (PMID 32357311)
- iodopravadoline inhibits the reaction [Cannabidiol results in decreased expression of BAX protein] (PMID 27932991)
- iodopravadoline inhibits the reaction [Cannabidiol results in decreased expression of CASP1 protein] (PMID 27932991)
- iodopravadoline inhibits the reaction [Dronabinol results in decreased secretion of CGB3 protein] (PMID 26070387)
- iodopravadoline inhibits the reaction [Dronabinol results in increased expression of CNR1 mRNA] (PMID 17041005)
- iodopravadoline binds to and results in decreased activity of CNR2 protein (PMID 32647869)
- iodopravadoline inhibits the reaction [3-(2-hydroxy-4-(1,1-dimethylheptyl)phenyl)-4-(3-hydroxypropyl)cyclohexanol results in increased activity of CNR2 protein] (PMID 31368508)
- iodopravadoline inhibits the reaction [cannabichromene results in increased activity of and affects the localization of CNR2 protein] (PMID 31368508)
- iodopravadoline inhibits the reaction [Guanosine 5'-O-(3-Thiotriphosphate) binds to CNR2 protein] (PMID 27936172)
- iodopravadoline inhibits the reaction [glyceryl 2-arachidonate results in increased expression of DDIT3 mRNA] (PMID 32357311)
- iodopravadoline inhibits the reaction [glyceryl 2-arachidonate results in increased expression of DDIT3 protein] (PMID 32357311)
- iodopravadoline inhibits the reaction [glyceryl 2-arachidonate results in increased phosphorylation of EIF2S1 protein] (PMID 32357311)
- iodopravadoline affects the reaction [Dronabinol results in decreased expression of ERVFRD-1 mRNA] (PMID 26070387)
- iodopravadoline inhibits the reaction [Dronabinol results in decreased expression of ERVW-1 mRNA] (PMID 26070387)
- iodopravadoline inhibits the reaction [Dronabinol results in increased expression of ESR1 mRNA] (PMID 32647869)
- [AM 251 co-treated with iodopravadoline] promotes the reaction [IL1B protein results in increased expression of and results in increased activity of F3 protein] (PMID 27556861)
- [AM 251 co-treated with iodopravadoline] promotes the reaction [methanandamide promotes the reaction [IL1B protein results in increased expression of and results in increased activity of F3 protein]] (PMID 27556861)
- iodopravadoline promotes the reaction [IL1B protein results in increased expression of and results in increased activity of F3 protein] (PMID 27556861)
- iodopravadoline promotes the reaction [methanandamide promotes the reaction [IL1B protein results in increased expression of and results in increased activity of F3 protein]] (PMID 27556861)
- iodopravadoline inhibits the reaction [caryophyllene affects the localization of FOXO1 protein] (PMID 27234712)
- iodopravadoline inhibits the reaction [Dronabinol results in decreased expression of GCM1 mRNA] (PMID 26070387)
- iodopravadoline promotes the reaction [Cannabidiol results in increased expression of HMOX1 protein] (PMID 32708634)
- iodopravadoline inhibits the reaction [Cannabidiol results in increased expression of ICAM1 mRNA] (PMID 22198381)
- iodopravadoline inhibits the reaction [Dronabinol inhibits the reaction [Plant Preparations results in increased activity of IDO1 protein]] (PMID 19167098)
- iodopravadoline inhibits the reaction [Plant Preparations results in increased activity of IDO1 protein] (PMID 19167098)
- iodopravadoline promotes the reaction [Cannabidiol inhibits the reaction [Plant Preparations results in increased activity of IDO1 protein]] (PMID 19167098)
- iodopravadoline inhibits the reaction [Cannabidiol results in decreased expression of IL18 protein] (PMID 27932991)
- iodopravadoline inhibits the reaction [Dronabinol results in increased expression of IL4 mRNA] (PMID 17041005)
- iodopravadoline inhibits the reaction [Dronabinol results in decreased expression of LEP mRNA] (PMID 26070387)
- iodopravadoline inhibits the reaction [Cannabidiol results in increased phosphorylation of MAPK1 protein] (PMID 33872753)
- iodopravadoline inhibits the reaction [Dronabinol results in increased phosphorylation of MAPK1 protein] (PMID 18159069)
- iodopravadoline inhibits the reaction [methanandamide results in increased phosphorylation of MAPK1 protein] (PMID 18159069)
- iodopravadoline inhibits the reaction [Cannabidiol results in increased phosphorylation of MAPK3 protein] (PMID 33872753)
- iodopravadoline inhibits the reaction [Dronabinol results in increased phosphorylation of MAPK3 protein] (PMID 18159069)
- iodopravadoline inhibits the reaction [methanandamide results in increased phosphorylation of MAPK3 protein] (PMID 18159069)
- iodopravadoline inhibits the reaction [Cannabidiol results in decreased expression of NLRP3 protein] (PMID 27932991)
- iodopravadoline inhibits the reaction [Dronabinol results in increased expression of OPRM1 mRNA] (PMID 16434616)
- [AM 251 co-treated with iodopravadoline] inhibits the reaction [Dronabinol results in increased phosphorylation of PTK2 protein] (PMID 31461164)
- [iodopravadoline co-treated with AM 251] inhibits the reaction [Dronabinol results in increased expression of TIMP1 protein] (PMID 18159069)
- [iodopravadoline co-treated with AM 251] inhibits the reaction [methanandamide results in increased expression of TIMP1 protein] (PMID 18159069)
- iodopravadoline inhibits the reaction [Dronabinol results in increased expression of TIMP1 protein] (PMID 18159069)
- iodopravadoline inhibits the reaction [methanandamide results in increased expression of TIMP1 protein] (PMID 18159069)
- iodopravadoline inhibits the reaction [1,1-dimethylbutyl-1-deoxy-Delta(9)-THC inhibits the reaction [lipopolysaccharide, Escherichia coli O111 B4 results in increased secretion of VEGFA protein]] (PMID 26467187)
- iodopravadoline inhibits the reaction [1,1-dimethylbutyl-1-deoxy-Delta(9)-THC inhibits the reaction [lipopolysaccharide, Escherichia coli O111 B4 results in increased secretion of VEGFC protein]] (PMID 26467187)

Effects on cell and tissue processes:
- iodopravadoline affects actin cytoskeleton organization, in Brain, Cell Line, Tumor (PMID 30753211)
- [iodopravadoline binds to CNR2 protein] which affects cAMP metabolic process, in COS Cells, Intracellular Space (PMID 27936172)
- [[iodopravadoline binds to CNR2 protein] which affects cAMP metabolic process] which results in increased abundance of Cyclic AMP, in COS Cells, Intracellular Space (PMID 27936172)
- iodopravadoline inhibits the reaction [[[3-(2-hydroxy-4-(1,1-dimethylheptyl)phenyl)-4-(3-hydroxypropyl)cyclohexanol binds to CNR2 protein] which affects cAMP metabolic process] which results in decreased abundance of Cyclic AMP], in COS Cells, Intracellular Space (PMID 27936172)
- iodopravadoline inhibits the reaction [Dronabinol results in increased cell migration], in Adipose Tissue, Mesenchymal Stem Cells (PMID 29285308)
- [iodopravadoline co-treated with 1,1-dimethylbutyl-1-deoxy-Delta(9)-THC] results in increased cell motility, in Brain, Cell Line, Tumor (PMID 30753211)
- iodopravadoline results in decreased cell motility, in Brain, Cell Line, Tumor (PMID 30753211)
- iodopravadoline inhibits the reaction [caryophyllene affects cellular calcium ion homeostasis], in Hep G2 Cells, Intracellular Space (PMID 27234712)
- [Dronabinol co-treated with iodopravadoline] results in decreased cellular metabolic process, in HT29 Cells (PMID 32752303)
- iodopravadoline promotes the reaction [APP protein modified form results in decreased cellular metabolic process], in Neurons, Cell Line, Tumor (PMID 28721267)
- iodopravadoline inhibits the reaction [1-pentyl-3-(1-naphthoyl)indole results in increased cysteine-type endopeptidase activity], in Placenta, Trophoblasts, Cell Line, Tumor (PMID 31730886)
- iodopravadoline inhibits the reaction [Dronabinol results in increased cysteine-type endopeptidase activity], in Placenta, Trophoblasts, Cell Line, Tumor (PMID 31730886)
- iodopravadoline inhibits the reaction [HU 308 results in increased cytoplasmic vesicle], in Hip, Fascia, Fibroblasts, Cells, Cultured, Cytoplasm (PMID 32331297)
- iodopravadoline inhibits the reaction [[HU 308 results in increased vesicle organization] which results in increased cytoplasmic vesicle], in Hip, Fascia, Fibroblasts, Cells, Cultured, Cytoplasm (PMID 32331297)
- iodopravadoline inhibits the reaction [[HU 308 affects hyaluronan metabolic process] which affects the localization of Hyaluronic Acid], in Hip, Fascia, Fibroblasts, Cells, Cultured, Cytoplasm (PMID 32331297)
- iodopravadoline inhibits the reaction [caryophyllene inhibits the reaction [Palmitic Acid results in increased lipid biosynthetic process]], in Hep G2 Cells, Intracellular Space (PMID 27234712)
- iodopravadoline inhibits the reaction [[1,1-dimethylbutyl-1-deoxy-Delta(9)-THC affects reactive oxygen species metabolic process] which results in increased abundance of Reactive Oxygen Species], in Lung, Macrophages, Cells, Cultured (PMID 26467187)
- iodopravadoline inhibits the reaction [[glyceryl 2-arachidonate affects reactive oxygen species metabolic process] which results in increased abundance of Reactive Oxygen Species], in Endometrium, Cell Line, Tumor (PMID 29441458)
- iodopravadoline inhibits the reaction [Cannabidiol results in increased tooth mineralization], in Tooth, Dental Pulp, Cells, Cultured (PMID 33872753)
- iodopravadoline inhibits the reaction [HU 308 results in increased vesicle organization], in Hip, Fascia, Fibroblasts, Cells, Cultured, Cytoplasm (PMID 32331297)
